L-threonine biosynthesis in Burkholderia lata (strain ATCC 17760 / DSM 23089 / LMG 22485 / NCIMB 9086 / R18194 / 383)

Class: Amino-acid biosynthesis

Sub-pathway: L-threonine from L-aspartate
Step 4 of 5: Homoserine kinase, gene thrB (Bcep18194_B2229), UniProt Q393M6, EC 2.7.1.39
  L-homoserine + ATP = O-phospho-L-homoserine + ADP + H(+) [RHEA:13985]
  Evidence for the pathway: by sequence model
